Left side:
- C30 botryococcene: CHEBI:70786; formula C30H50, charge 0; SMILES C=C[C@@](C)(/C=C/[C@H](C)CC/C=C(\C)CCC=C(C)C)CC/C=C(\C)CCC=C(C)C
- S-adenosyl-L-methionine [S-adenosyl-L-methionine zwitterion]: CHEBI:59789; formula C15H23N6O5S, charge 1; SMILES C[S+](CC[C@H]([NH3+])C(=O)[O-])C[C@H]1O[C@@H](n2cnc3c(N)ncnc32)[C@H](O)[C@@H]1O
Right side:
- 3-methyl-1,2-didehydro-2,3-dihydrobotryococcene: CHEBI:70863; formula C31H52, charge 0; SMILES C=C[C@@](C)(/C=C/[C@H](C)CC/C=C(\C)CCC=C(C)C)CC/C=C(\C)CCC(C)C(=C)C
- S-adenosyl-L-homocysteine [S-adenosyl-L-homocysteine zwitterion]: CHEBI:57856; formula C14H20N6O5S, charge 0; SMILES Nc1ncnc2c1ncn2[C@@H]1O[C@H](CSCC[C@H]([NH3+])C(=O)[O-])[C@@H](O)[C@H]1O
- H(+) [hydron]: CHEBI:15378; formula H, charge 1; SMILES [H+]
Reaction SMILES (left to right): C=C[C@@](C)(/C=C/[C@H](C)CC/C=C(\C)CCC=C(C)C)CC/C=C(\C)CCC=C(C)C.C[S+](CC[C@H]([NH3+])C(=O)[O-])C[C@H]1O[C@@H](N2C=NC3=C2N=CN=C3N)[C@H](O)[C@@H]1O>>C=C[C@@](C)(/C=C/[C@H](C)CC/C=C(\C)CCC=C(C)C)CC/C=C(\C)CCC(C)C(=C)C.NC1=NC=NC2=C1N=CN2[C@@H]1O[C@H](CSCC[C@H]([NH3+])C(=O)[O-])[C@@H](O)[C@H]1O.[H+]
Status: approved, chemically balanced.

Literature: PMID:22241476

These participants make up RHEA:34659: C30 botryococcene + S-adenosyl-L-methionine = 3-methyl-1,2-didehydro-2,3-dihydrobotryococcene + S-adenosyl-L-homocysteine + H(+)
Cross-references: MetaCyc RXN-14258; KEGG R10195
Comment: RHEA:34659 part of RHEA:34655
